Regulon: bfiS regulon
Species: Pseudomonas aeruginosa PAO1
Database: Abasy Atlas
Regulator gene: PA4197, protein BfiS

Activated targets (3):
- gacA (PA2586), response regulator GacA: strong evidence
- gacS (PA0928), sensor/response regulator hybrid: strong evidence
- cafA (PA4477), cytoplasmic axial filament protein: strong evidence
